MNXR194913: phosphoenolpyruvate--glycerone phosphotransferase

Reaction: DhaK + dihydroxyacetone + glyceraldehyde = Enzyme-ligand complex
Not balanced or not checked.
EC numbers: 2.7.1.121 (phosphoenolpyruvate--glycerone phosphotransferase)

The same reaction in each source database:
- SABIO-RK 15474: Glyceraldehyde + Dihydroxyacetone + DhaK = Enzyme-ligand complex
